# TIN2 complex

Organism: Homo sapiens
Source: CORUM
Purification: molecular sieving; ion exchange chromatography
Reference: PMID 15181449

This complex regulates telomere length. PTOP binds to the carboxyl terminus of POT1 and recruits it to telomeres.

Subunits (4):
- POT1 (protection of telomeres 1): Protection of telomeres protein 1
- TERF2 (telomeric repeat binding factor 2): Telomeric repeat-binding factor 2
- ACD (ACD shelterin complex subunit and telomerase recruitment factor): Adrenocortical dysplasia protein homolog
- TINF2 (TERF1 interacting nuclear factor 2): TERF1-interacting nuclear factor 2

Functions: DNA binding; nucleus; chromosome organization
